N-(1-(3,4-difluorobenzyl)piperidin-4-yl)-6-(trifluoromethyl)pyridazin-3-amine
Macaca fascicularis, Comparative Toxicogenomics Database, MeSH C576398

N-(1-(3,4-difluorobenzyl)piperidin-4-yl)-6-(trifluoromethyl)pyridazin-3-amine results in increased expression of protein:
- PRL (PMID 24105799)
